Organism: Bacillus subtilis 168
Source: SubtiWiki

Genes in order:
1. ftsE (BSU_35260): ABC transporter (ATP-binding protein)
2. ftsX (BSU_35250): ABC transporter (membrane protein)

Repressed by: spo0A

Operon: ftsE to ftsX operon
